Olfr199 (MGI:MGI:3030033)
Organism: Mus musculus
Type: Gene Ontology causal activity model

Annotated activities:
- Or5ac17 acts causally upstream of or within G protein-coupled receptor signaling pathway [sequence alignment: PMID 14611657]
- Or5ac17 acts causally upstream of or within sensory perception of smell [sequence alignment: PMID 14611657]
- Or5ac17 has olfactory receptor activity [sequence alignment: PMID 14611657]
Other statements:
- Or5ac17 (located in membrane) [sequence alignment: PMID 14611657]